CTNNB1: pathway-derived functional interactions
Reactome functional interaction network. Organism: Homo sapiens.

- CTNNB1 acts on [activation, catalysis, inhibition, same complex, shared input] AXIN1, GSK3B.
- CTNNB1 acts on [activation, same complex, same reaction, shared input] HDAC1.
- CTNNB1 acts on [activation, same complex, same reaction] FER.
- CTNNB1 acts on [activation, same complex, shared input] HES7, PIK3CA, PITX2, TRRAP.
- CTNNB1 acts on [activation, same complex] VCL.
- CTNNB1 acts on [activation, shared input] RHOA.
- CTNNB1 acts on [activation] ACTN1, AJUBA, CTTN, DLG1, EFNA1, ENAH, EPHA2, EXOC3, EXOC4, FGF6, FGFR1, FMN1, GJA1, GRIA2, KIFC3, LDB1, MED1, MGAT3, MYO6, PIK3R1, PIP5K1A, PLEKHA7, PTPN11, PTPRJ, STX4, TJP1, VASP, ZYX.
- CTNNB1 acts on [catalysis, same complex, same reaction, shared input] TBXT.
- CTNNB1 acts on [catalysis, same complex, shared input] ACTA1, ACTA2, ACTB, ACTBL2, ACTC1, ACTG1, ACTG2, CDH1, CDH10, CDH11, CDH12, CDH13, CDH15, CDH16, CDH17, CDH18, CDH19, CDH20, CDH22, CDH23, CDH24, CDH3, CDH4, CDH5, CDH6, CDH7, CDH8, CDH9, CDHR1, CDHR2, CELSR1, CELSR2, CELSR3, CTNNA2, DCHS1, FAT1, FAT2, PCDH1, PCDH10, PCDH11X, PCDH11Y, PCDH12, PCDH15, PCDH20, PCDH7, PCDH8, PCDH9, PCDHA1, PCDHA10, PCDHA11, PCDHA12, PCDHA13, PCDHA2, PCDHA3, PCDHA4, PCDHA5, PCDHA6, PCDHA7, PCDHA8, PCDHA9, PCDHAC1, PCDHAC2, PCDHB1, PCDHB10, PCDHB11, PCDHB12, PCDHB13, PCDHB14, PCDHB15, PCDHB16, PCDHB2, PCDHB3, PCDHB4, PCDHB5, PCDHB6, PCDHB7, PCDHB8, PCDHGA1, PCDHGA10, PCDHGA11, PCDHGA12, PCDHGA2, PCDHGA3, PCDHGA5, PCDHGA6, PCDHGA7, PCDHGA8, PCDHGB1, PCDHGB2, PCDHGB4, PCDHGB6, PCDHGB7, PCDHGC3, PCDHGC4, PCDHGC5, RPS27A, TCF7L1, UBA52, UBB, UBC.
- CTNNB1 acts on [catalysis] CCND1, EN1, EN2, H3-4, H4C1, MYC, MYCL, MYCN, PPARD.
- CTNNB1 acts on and is acted on by [activation, catalysis] MMP7, SRC.
- CTNNB1 acts on and is acted on by [activation] PIP5K1C.
- CTNNB1 acts on and is inhibited (-) by [activation, inhibition, same complex, same reaction, shared input] POU5F1, SOX2.
- CTNNB1 acts on and is inhibited (-) by [activation, inhibition, same complex, shared input] NANOG, NCOA3.
- CTNNB1 acts on and is inhibited (-) by [activation, inhibition, shared input] VENTX.
- CTNNB1 acts on and is inhibited (-) by [activation, inhibition] ALX3, FOXD3.
- CTNNB1 acts on and is inhibited (-) by [catalysis, inhibition, same complex, shared input] TCF7L2.
- CTNNB1 inhibits (-) [inhibition, same complex, shared input] EP300.
- CTNNB1 inhibits (-) [inhibition, shared input] HGF, IGF1R.
- CTNNB1 inhibits (-) [inhibition] IGF1.
- CTNNB1 inhibits (-) and is acted on by [activation, inhibition, same complex, shared input] MET.
- CTNNB1 inhibits (-) and is acted on by [activation, inhibition] EGF.
- CTNNB1 inhibits and is inhibited by (-) [inhibition, same complex, shared input] CDC42.
- CTNNB1 is acted on by [activation, catalysis, same complex, shared input] CSNK1A1.
- CTNNB1 is acted on by [activation, catalysis, same complex] CSNK1D, CSNK1E.
- CTNNB1 is acted on by [activation, catalysis] FYN, FZD1, FZD2, PSEN1, WNT1, WNT8A, WNT8B.
- CTNNB1 is acted on by [activation, expression control] SMAD7.
- CTNNB1 is acted on by [activation, inhibition] EGFR.
- CTNNB1 is acted on by [activation, same complex, same reaction, shared input] NOTCH1.
- CTNNB1 is acted on by [activation, same complex, shared input] ABL1, BTRC, CBLL1, CUL1, LRP5, PPP2R5A, SKP1, XPO1.
- CTNNB1 is acted on by [activation, same reaction] AFDN, NECTIN2.
- CTNNB1 is acted on by [activation] ADAM10, AP1M1, APH1A, APH1B, BDNF, CABLES1, CSK, DNM2, GDNF, GFRA1, GNA12, GNA13, HGS, ILK, MAPK9, MEP1B, MMP3, NCSTN, NECTIN1, NTRK2, PSENEN, PTPN1, PTPN6, RAB5A, RAB7A, RANBP3, RAP1A, RAP1B, RET, ROBO1, SLIT1, SNX1, STRAP, TFF1, TFF2, TFF3, TGFBR1, TGFBR2.
- CTNNB1 is acted on by [catalysis, same complex] CSNK1G2, CSNK1G3.
- CTNNB1 is acted on by [catalysis] ADAM17, ADRM1, AKT1, AKT2, FZD10, FZD3, FZD4, FZD6, FZD7, FZD8, FZD9, MAP2K6, MMP1, MMP13, MMP14, MMP15, MMP16, MMP19, MMP2, MMP20, MMP21, MMP23B, MMP24, MMP25, MMP27, MMP8, MMP9, PSEN2, PSMA1, PSMA2, PSMA3, PSMA4, PSMA5, PSMA6, PSMA7, PSMB1, PSMB2, PSMB3, PSMB4, PSMB5, PSMB6, PSMB7, PSMC1, PSMC2, PSMC3, PSMC4, PSMC5, PSMC6, PSMD1, PSMD11, PSMD12, PSMD13, PSMD14, PSMD2, PSMD3, PSMD6, PSMD7, PSMD8, SEM1, WNT10A, WNT10B, WNT11, WNT16, WNT2, WNT2B, WNT3, WNT4, WNT5A, WNT5B, WNT6, WNT7A, WNT7B, WNT9A, WNT9B.
- CTNNB1 is acted on by [expression control] TAF1, TP53.
- CTNNB1 is functionally linked, without direction, to [activation, catalysis, inhibition, same reaction, shared input] WNT3A.
- CTNNB1 is functionally linked, without direction, to [activation, inhibition, same complex, shared input] DVL3, PPP2R5D.
- CTNNB1 is functionally linked, without direction, to [activation, inhibition, shared input] DVL1, DVL2, LRP6.
- CTNNB1 is functionally linked, without direction, to [activation, inhibition] RAC1.
- CTNNB1 is functionally linked, without direction, to [catalysis, inhibition, shared input] FZD5.
- CTNNB1 is functionally linked, without direction, to [catalysis, inhibition] NLK.
- CTNNB1 is functionally linked, without direction, to [expression control, inhibition, same complex, same reaction, shared input] LEF1.
- CTNNB1 is functionally linked, without direction, to [same complex, same reaction, shared input] AR, CREB1, FOXA2, HINT1, KLF4, MITF, MIXL1, RBPJ, SIN3A, SOX10, TBX6.
- CTNNB1 is functionally linked, without direction, to [same complex, shared input] ADCY7, AMER1, AMOT, ANGPTL4, APC, APC2, ARID1A, ASH2L, BCL9, BCL9L, BNIP2, BOC, CBY1, CDC73, CDH2, CDON, CDX1, CHD8, CTNNA1, CTNNBIP1, CTNND1, EOMES, EP400, FBXW11, FOS, FOXH1, FOXO1, FOXO3, FOXO4, GATA4, GATA6, HBP1, HELLS, HLTF, IRF3, ITGAE, ITGB7, JUN, JUP, KAT5, KDR, KMT2D, LEO1, LIMA1, LRRFIP1, MAPK11, MAPK12, MAPK14, MDFIC, MED12, MEN1, MSGN1, NCOA2, PIK3CB, PIK3CD, PIK3R2, PPP2CB, PPP2R5B, PPP2R5C, PPP2R5E, PYGO1, PYGO2, RBBP5, RBX1, RUVBL1, RUVBL2, SFN, SMAD1, SMAD2, SMAD3, SMAD4, SMARCA1, SMARCA2, SMARCA4, SMARCA5, SMARCAL1, SMARCB1, SMARCC1, SMARCC2, SMARCD1, SMARCD2, SMARCD3, SMARCE1, SOX13, SOX17, SOX3, SOX4, SOX6, SOX7, SOX9, SPAG9, SRCAP, SRY, TBL1X, TBL1XR1, TBL1Y, TBPL2, TCF4, TCF7, TERT, TNIK, TRIM33, VEGFA, YWHAB, YWHAE, YWHAG, YWHAH, YWHAQ, YWHAZ.
- CTNNB1 is functionally linked, without direction, to [same complex] ACTR2, AXIN2, CTNNA3, CTNNAL1, F2RL2, FLT4, MYOG, NUMB, PARD6A, PECAM1, PRKCI, PRKCZ.
- CTNNB1 is functionally linked, without direction, to [same reaction] BMP4, DCTN1, EDN1, EDN3, EDNRB, FGF4, FOXA1, GBX2, KIF5B, LHX1, MAPK3, MAPRE1, MYB, PAX2, TBX1, TEAD2, TFAP2A, TFAP2B, TFAP2C, YAP1.
- CTNNB1 is functionally linked, without direction, to [shared input] HDAC2, IGF2, MYF5, TLE2, TLE3, TLE4.
- CTNNB1 is inhibited by (-) [inhibition, predicted, same complex, shared input] HNF4A.
- CTNNB1 is inhibited by (-) [inhibition, same complex, shared input] CREBBP, CTBP1, GSK3A, HNF1A, IQGAP1, RUNX3, TLE1, TLE5.
- CTNNB1 is inhibited by (-) [inhibition] FRAT1, FRAT2, IQGAP2, IQGAP3, PAX3.